DAP12 interactions

Organism: Homo sapiens
Source: Reactome R-HSA-2172127

DNAX activation protein of 12kDa (DAP12) is an immunoreceptor tyrosine-based activation motif (ITAM)-bearing adapter molecule that transduces activating signals in natural killer (NK) and myeloid cells. It mediates signalling for multiple cell-surface receptors expressed by these cells, associating with receptor chains through complementary charged transmembrane amino acids that form a salt-bridge in the context of the hydrophobic lipid bilayer (Lanier et al. 1998). DAP12 homodimers associate with a variety of receptors expressed by macrophages, monocytes and myeloid cells including TREM2, Siglec H and SIRP-beta, as well as activating KIR, LY49 and the NKG2C proteins expressed by NK cells. DAP12 is expressed at the cell surface, with most of the protein lying on the cytoplasmic side of the membrane (Turnbull & Colonna 2007, Tessarz & Cerwenka 2008).
Evidence (PubMed): 15884055, 17220916, 18192027, 9490415, 19120482

Part of: Innate Immune System
Sub-pathways:
- DAP12 signaling

Steps in order:

Reaction 1: Dimerization of DAP12
2 TYROBP → DAP12 dimer
Compartment: plasma membrane
DAP12 is expressed as a disulfide-bonded homodimer on NK cells, myeloid cells and a subset of T cells. Cystine-7 in the extracellular domain is involved in the interchain disulphide bond (numbering according to Lanier et al. 1998).
Where:
  DAP12 dimer = complex of 2 TYROBP
Evidence (PubMed): 16623599, 9490415, 20890284
Followed by: step 3, step 7, step 10, step 13, step 11, step 8, step 9, step 2, step 4, step 6, step 16, step 14, step 15, step 12, step 5

Reaction 2: Interaction of DAP12 and IREM2
CD300E + DAP12 dimer → IREM2:DAP12
Compartment: plasma membrane
Immune receptor expressed by myeloid cells 2 (IREM-2), is a member of the Ig-superfamily expressed on myeloid cells. The extracellular region contains a single Ig variable and a positively charged amino acid lysine in its transmembrane region followed by a short cytoplasmic tail. IREM-2 associates with activating adaptor DAP12, through the transmembrane basic amino acid residue. This association induces NFAT transcriptional activity (Aguilar et al. 2004).
Where:
  IREM2:DAP12 = complex of CD300E, DAP12 dimer
Evidence (PubMed): 15557162

Reaction 3: Interaction of DAP12 and NKG2D
NKG2D dimer + DAP12 dimer → DAP12:NKG2D
Compartment: plasma membrane
NKG2D is a member of the NKG2 family of C-type lectin-like surface receptors. It is a homodimeric activating receptor expressed on natural killer (NK) cells, gamma/delta T-cells and CD8+ alpha/beta T-cells. NKG2D can mediate NK activation and cytotoxicity. NKG2D interacts with the stress-induced class I like molecules MICA, MICB and ULBPs expressed on target cells. Interaction of NKG2D and NKG2D ligands leads to NK cell activation (Cosman et al. 2001, Steinle et al. 2001, Long. 2002). In mice there are two alternatively spliced isoforms of NKG2D, designated NKG2D-S and NKG2D-L. DAP12 interacts with NKG2D-S, but not NKG2D-L, whereas the DAP10 adapter associates with both NKG2D-S and NKG2D-L (Gilfillan et al. 2002, Diefenbach et al. 2002). Humans only express an NKG2D-L isoform and exclusively associate with DAP10, and not DAP12 A Structural basis for the association of DAP12 with mouse, but not human, NKG2D (Rosen et al. 2004).
Where:
  NKG2D dimer = complex of 2 KLRK1
  DAP12:NKG2D = complex of NKG2D dimer, DAP12 dimer
Evidence (PubMed): 11491531, 12447364, 11239445
Leads on, in another pathway, to: Phosphorylation of DAP12 (in DAP12 signaling)

Reaction 4: Interaction of DAP12 and TREM1
TREM1 + DAP12 dimer → DAP12 dimer:TREM1
Compartment: plasma membrane
TREM proteins (triggering receptors expressed on myeloid cells) are a family of cell surface receptors involved in innate immune responses. They are expressed in myeloid cells and have both positive and negative functions in regulating myeloid cell activation and differentiation. Humans have two members, TREM1 and TREM2. TREM1 is considered an amplifier of the immune response, while TREM2 is believed to be a negative regulator of inflammatory responses (Sharif & Knaap 2008). TREM proteins consist of a single extracellular V-type Ig-like domain, a transmembrane region and a short cytoplasmic tail lacking any signalling motifs (Kelker et al. 2004). Both receptors associate with DAP12 for signalling.
The ligand for TREM1 is unknown. TREM1 associates with DAP12 dimer. This interaction is mediated by aspartic acid and adjacent threonine residues in the DAP12 dimer that interface with lysine residues in the TREM1 transmembrane region. TREM1 engagement triggers the production of inflammatory chemokines and cytokines such as IL-8 and myeloperoxidase (MPO) in neutrophils and IL-8, MCP-1, and TNF in monocytes (Tessarz & Cerwenka 2008, Bouchon et al. 2000).
Where:
  DAP12 dimer:TREM1 = complex of TREM1, DAP12 dimer
Evidence (PubMed): 17110943, 15884055, 18192027, 10799849, 18926286, 12776204, 15351648

Reaction 5: Interaction of DAP12 and KIR2DS2
2 KIR2DS2:HLA-C1 (Cw3) + DAP12 dimer → HLA-C1:KIR2DS2:DAP12 dimer:KIR2DS2:HLA-C1
Compartment: plasma membrane
Killer cell immunoglobulin-like two-domain short-tail receptor 2 (KIR2DS2) is an activating KIR receptor invariably expressed on the cell surface of NK cells and subsets of T cells. The ligand specificity of KIR2DS2 is unknown; it does not bind the HLA-Cw3 molecules recognised by the inhibitory receptor KIR2DL2, despite 99% extracellular amino acid identity (Saulquin et al. 2003). In the presence of DAP12, cross-linking of KIR2DS2 with monoclonal antibody leads to phosphorylation of JNK and ERK and activation of both cytotoxicity and IFN-production.
Where:
  KIR2DS2:HLA-C1 (Cw3) = complex of KIR2DS2, HLA-C Cw3 (group 1)
  HLA-C Cw3 (group 1) = complex of B2M(21-119), HLA-C
  HLA-C1:KIR2DS2:DAP12 dimer:KIR2DS2:HLA-C1 = complex of 2 KIR2DS2:HLA-C1 (Cw3), DAP12 dimer
Evidence (PubMed): 12668644

Reaction 6: Interaction of DAP12 and KIR2DS1
KIR2DS1 oligomer:HLA-C (Cw4) + DAP12 dimer → DAP12:KIR2DS1:HLA-Cw4
Compartment: plasma membrane
Killer cell immunoglobulin-like two-domain short-tail receptor 1 (KIR2DS1) is one of the activating KIR receptors expressed on the surface of NK cells. It recognizes and binds to ligand HLA-C2:peptide complexes. KIR2DS1 oligomerizes upon interaction with its HLA-Class I ligands. The interaction between the peptide-HLA and KIR2DS1 oligomers leads to activation of the DAP12 signaling cascade. The engagement of KIR2DS1 with HLA-C2 is not sufficient to drive NK cell cytotoxicity or IFN-gamma production (Stewart et al. 2005). Recognition of HLA-C2 by KIR2DS1 is involved in the anti-leukemic activity of alloreactive NK cells and associated with protection against Hodgkin's lymphoma (Cognet et al. 2010). The presence of the HLA-C2 allele HLA-Cw6 in combination with KIR2DS1 is a major risk factor for psoriasis (Ploski et al. 2006).
Where:
  KIR2DS1 oligomer:HLA-C (Cw4) = complex of HLA-C Cw4 (group 2), KIR2DS1 oligomer
  HLA-C Cw4 (group 2) = complex of B2M(21-119), HLA-C
  DAP12:KIR2DS1:HLA-Cw4 = complex of KIR2DS1 oligomer:HLA-C (Cw4), DAP12 dimer
Evidence (PubMed): 16141329, 16829306, 20093094

Reaction 7: Interaction of DAP12 and KIR2DS5
2 KIR2DS5 + DAP12 dimer → KIR2DS5:DAP12 dimer:KIR2DS5
Compartment: plasma membrane
Killer cell immunoglobulin-like two-domain short-tail receptor 5 (KIR2DS5) is an activating KIR receptor expressed on natural killer (NK) cells and subpopulations of T lymphocytes (Nowak et al. 2010). KIR2DS5 has two Ig domains of the D1-D2 type, a short cytoplasmic tail and a positive charged transmembrane (TM) portion.
No physiological ligand has yet been identified for KIR2DS5 but it is able to associate with DAP12 and induce both cytotoxicity and cytokine release when KIR2DS5 is cross-linked with monoclonal antibody (Della Chiesa et al. 2008).
Where:
  KIR2DS5:DAP12 dimer:KIR2DS5 = complex of 2 KIR2DS5, DAP12 dimer
Evidence (PubMed): 18624290, 20865034

Reaction 8: Interaction of DAP12 and KIR2DS4
2 KIR2DS4:HLA-C Cw4/HLA-C Cw3 + DAP12 dimer → HLA-C Cw4/Cw3:KIR2DS4:DAP12 dimer:KIR2DS4:HLA-C Cw3/Cw4
Compartment: plasma membrane
Killer cell immunoglobulin-like two-domain short-tail receptor 4 (KIR2DS4) is the most prevalent lineage III-activating KIR receptor. It interacts weakly but specifically with HLA-Cw3 and HLA-Cw4 and may also bind to an uncharacterised non-MHC molecule. It can associate with DAP12, activating NK cells.
Where:
  KIR2DS4:HLA-C Cw4/HLA-C Cw3 = complex of KIR2DS4, HLA-C Cw3/HLA-C Cw4
  HLA-C Cw3/HLA-C Cw4 = any of HLA-C Cw3 (group 1), HLA-C Cw4 (group 2)
  HLA-C Cw4/Cw3:KIR2DS4:DAP12 dimer:KIR2DS4:HLA-C Cw3/Cw4 = complex of 2 KIR2DS4:HLA-C Cw4/HLA-C Cw3, DAP12 dimer
Evidence (PubMed): 19858347, 15265913

Reaction 9: Interaction of DAP12 and CLM7
CD300LB + DAP12 dimer → CLM7:DAP12
Compartment: plasma membrane
CLM7/TREM5 is a member of the CMRF-35/immune receptor expressed by myeloid cell (IREM) multigene family of immune receptors expressed on myeloid cells. It has a basic residue in its transmembrane domain and a functional tyrosine-based motif in its short cytoplasmic tail. This structural arrangement confers CLM7 the ability to signal through two independent pathways: one through associating with activating adaptor protein DAP12 and the other through the tyrosine motif in its cytoplasmic tail (Martinez-Barriocanal & Sayos 2006).
Where:
  CLM7:DAP12 = complex of CD300LB, DAP12 dimer
Evidence (PubMed): 16920917

Reaction 10: Interaction of DAP12 and MDL-1
CLEC5A + DAP12 dimer → DAP12 dimer:MDL-1
Compartment: plasma membrane
Myeloid DAP12-associating lectin (MDL)-1, also designated CLEC5A, is a type II transmembrane protein belonging to the C-type lectin superfamily and expressed exclusively in monocytes and macrophages. MDL-1 contains a charged residue in the transmembrane region and this enables it to pair with DAP12 dimers. MDL-1's natural mammalian ligand is unknown, but MDL-1 is a receptor for Dengue virus CLEC5A is critical for dengue-virus-induced lethal disease (Chen et al 2008). Engagement with DAP12 has been shown to regulate osteoclastogenesis and myeloid cell-associated inflammatory responses (Bakker et al. 1999, Aoki et al. 2009, Inui et al 2009, Joyce-Shaikh et al. 2010, Cheung et al. 2011).
Where:
  DAP12 dimer:MDL-1 = complex of CLEC5A, DAP12 dimer
Evidence (PubMed): 15884055, 19251634, 20212065, 19074552, 22005300, 18496526, 10449773

Reaction 11: DAP12 interacts with NKG2C
CD94:NKG2C:HLA-E + DAP12 dimer → HLA-E:CD94:NKG2C:DAP12
Compartment: plasma membrane
NKG2C, a C-type lectin-like surface receptor, is a member of the NKG2 family and forms heterodimers with CD94 that is expressed on NK cells and a subset of T cells. The CD94/NKG2C killer lectin-like receptor (KLR) perform an important role in immunosurveillance by binding to HLA-E complexes that present peptides derived from the signal sequences of other HLA class I molecules (A, B, C, G), thereby monitoring MHC class I expression. It has been proposed that the activating receptor CD94/NKG2C may contribute with other NK stimulatory molecules (like NKp46, NKp44 and NKp30 and NKG2D) to trigger effector functions when the control exerted by inhibitory receptors is overcome (Guma et al. 2005). NKG2C/CD94 associates with the ITAM-containing adapter protein DAP12 and this leads to cell activation and cytotoxic function. The charged residues in the transmembrane domains of DAP12 and NKG2C are necessary for this interaction (Lanier et al. 1998). NK cells expressing the CD94/NKG2C receptor are preferentially expanded during cytomegalovirus infection in humans (Lopez-Verges et al. 2011)
Where:
  CD94:NKG2C:HLA-E = complex of CD94:NKG2C, HLA-E
  CD94:NKG2C = complex of KLRD1, KLRC2
  HLA-E (as a complex) = complex of HLA-E, B2M(21-119)
  HLA-E:CD94:NKG2C:DAP12 = complex of CD94:NKG2C:HLA-E, DAP12 dimer
Evidence (PubMed): 21825173, 15940674, 9655483
Leads on, in another pathway, to: Phosphorylation of DAP12 (in DAP12 signaling)

Reaction 12: Interaction of DAP12 and KIR3DS1
2 KIR3DS1:HLA-Bw4 + DAP12 dimer → HLA-Bw4:KIR3DS1:DAP12 dimer:KIR3DS1:HLA-Bw4
Compartment: plasma membrane
Killer cell immunoglobulin-like three-domain short-tail receptor 1 (KIR3DS1) is a member of the KIR family expressed on peripheral natural killer (NK) cells and implicated in protection against HIV (Carr et al. 2007, Pascal et al. 2007). The physiological ligand for KIR3DS1 is not clearly determined but it has been suggested to bind HLA-B Bw4-80I on HIV-1-infected target cells (Qi et al. 2006). KIR3DS1 associates with DAP12 and this association enhances its cell surface expression. Crosslinking KIR3DS1 with a monoclonal antibody stimulates NK cell-mediated cytolysis and IFN-gamma production (Carr et al. 2007).
Where:
  KIR3DS1:HLA-Bw4 = complex of KIR3DS1, class I MHC B7 (HLA-B)
  HLA-Bw4:KIR3DS1:DAP12 dimer:KIR3DS1:HLA-Bw4 = complex of 2 KIR3DS1:HLA-Bw4, DAP12 dimer
Evidence (PubMed): 17641029, 17202323, 16933987

Reaction 13: SIRP beta binds TYROBP
SIRPB1 + TYROBP → SIRPB1:TYROBP
Compartment: plasma membrane
SIRP beta (SIRPB, CD172b) is expressed mainly on myeloid cells and has a very short cytoplasmic region of only six amino acids, lacking the signaling motifs required for association with phosphatases that are found in SIRPA. Instead, SIRPB associates with a dimeric protein TYROBP (DAP12) to transmit activating signals via its ITAM motif. A positively charged amino acid in the transmembrane domain of TYROBP associates with a basic amino acid in the transmembrane region of SIRPB.
Where:
  SIRPB1:TYROBP = complex of SIRPB1, TYROBP
Evidence (PubMed): 10604985, 10940905, 16691243

Reaction 14: Interaction of SIGLEC14/15/16 and DAP12
SIGLEC14/15/16 + DAP12 dimer → SIGLEC14/15/16:DAP12 dimer
Compartment: plasma membrane
SIGLECs are sialic acid-recognizing receptors of the immunoglobulin (Ig) superfamily expressed on immune cells. SEGLEC14 and SEGLEC15 preferentially recognise ligands containing the glycans N-acetylneuraminic acid (Neu5Ac). SEGLEC14, SEGLEC15 and SEGLEC16 are expressed by myeloid cells and associate with the activating adapter protein DAP12 via the arginine residue in their transmembrane domains (Angata et al. 2006, Angata et al. 2007, Cao et al. 2008).
Where:
  SIGLEC14/15/16 = any of SIGLEC14, SIGLEC15, SIGLEC16
  SIGLEC14/15/16:DAP12 dimer = complex of SIGLEC14/15/16, DAP12 dimer
Evidence (PubMed): 17012248, 17483134, 18629938

Reaction 15: Interaction of DAP12 and TREM2
TREM2 + DAP12 dimer → DAP12 dimer:TREM2
Compartment: plasma membrane
TREM2 (triggering receptor expressed on myeloid cells 2 protein) is expressed on the cell membrane of a subset of myeloid cells - namely, immature dendritic cells, osteoclasts, tissue macrophages, and microglia. Like TREM1 the ligand for TREM2 is unknown. TREM2 signals through DAP12, leading to an increase in intracellular calcium and phosphorylation of ERK1/2 (Sharif & Knapp. 2008). It recognises anionic lipopolysacharides in the cell wall of bacteria and triggers the phagocytic uptake of bacteria and the release of reactive oxygen species (Neumann & Daly 2013). TREM2 on immature dendritic cells triggers upregulation of molecules involved in T cell co-stimulation such as CD86, CD40 and MHC class II, as well as up-regulation of the chemokine receptor CCR7 (Bouchon et al. 2001). In macrophages TREM2 is a negative regulator of inflammatory responses (Hamerman et al. 2006, Turnbull et al. 2006). From genome wide association studies, a TREM2 variant (encoding a substitution of arginine by histidine at residue 47 [R47H]) has been reported to be implicated in late-onset Alzheumer's disease (Neumann & Daly 2013).
Where:
  DAP12 dimer:TREM2 = complex of TREM2, DAP12 dimer
Evidence (PubMed): 11602640, 18926286, 23151315, 16951310, 16887962
Leads on, in another pathway, to: Phosphorylation of DAP12 (in DAP12 signaling)

Reaction 16: Interaction of DAP12 and NKp44
NCR2 + DAP12 dimer → DAP12:NKp44
Compartment: plasma membrane
NKp44 is a natural cytotoxicity receptor (NCR) family member selectively expressed by IL-2-activated NK cells. It is a transmembrane receptor involved in recognizing unidentified non-MHC ligands on tumor cells, mediating tumor cell lysis by activated NK cells. NKp44 is coupled to cytoplasmic signal transduction machinery via association with DAP12. Lysine-183 in the transmembrane region of NKp44 may be involved in the association with DAP12. The interaction with DAP12 influences NKp44 surface expression and hence NK cell activation (Campbell et al. 2004, Cantoni et al. 1999, Vitale et al. 1998).
Where:
  DAP12:NKp44 = complex of NCR2, DAP12 dimer
Evidence (PubMed): 9625766, 14707061, 10049942

Genes (sub-pathways included) (44): B2M, BTK, CD300E, CD300LB, CLEC5A, FYN, GRAP2, GRB2, HLA-B, HLA-C, HLA-E, HRAS, KIR2DS2, KIR2DS4, KIR2DS5, KIR3DS1, KLRC2, KLRD1, KLRK1, KRAS, LAT, LCK, LCP2, NCR2, NRAS, PIK3CA, PIK3CB, PIK3R1, PIK3R2, PLCG1, PLCG2, RAC1, SHC1, SIGLEC14, SIGLEC15, SIGLEC16, SIRPB1, SOS1, SYK, TREM1, TREM2, TYROBP, VAV2, VAV3